Organism: Brucella anthropi (strain ATCC 49188 / DSM 6882 / CCUG 24695 / JCM 21032 / LMG 3331 / NBRC 15819 / NCTC 12168 / Alc 37) (Ochrobactrum anthropi)

Sub-pathway: D-glyceraldehyde 3-phosphate and glycerone phosphate from D-glucose
Step 2 of 4: Glucose-6-phosphate isomerase, gene pgi (Oant_0369), UniProt A6WVU6, EC 5.3.1.9
  alpha-D-glucose 6-phosphate = beta-D-fructose 6-phosphate [RHEA:11816]
  Location: Cytoplasm
  Evidence for the pathway: by sequence model

Sub-pathway: pyruvate from D-glyceraldehyde 3-phosphate
Step 3 of 5: 2,3-bisphosphoglycerate-dependent phosphoglycerate mutase, gene gpmA (Oant_1329), UniProt A6WYJ2, EC 5.4.2.11
  (2R)-2-phosphoglycerate = (2R)-3-phosphoglycerate [RHEA:15901]
  Evidence for the pathway: by sequence model
Step 4 of 5: Enolase, gene eno (Oant_2056), UniProt A6X0L8, EC 4.2.1.11
  (2R)-2-phosphoglycerate = phosphoenolpyruvate + H2O [RHEA:10164]
  Cofactors: Mg(2+)
  Location: Cytoplasm. Secreted. Cell surface
  Evidence for the pathway: by sequence model

Pathway: glycolysis (carbohydrate degradation) in Brucella anthropi (strain ATCC 49188 / DSM 6882 / CCUG 24695 / JCM 21032 / LMG 3331 / NBRC 15819 / NCTC 12168 / Alc 37) (Ochrobactrum anthropi).
